Xaa-Arg dipeptidase
Rhea reaction RHEA:59608

Enzyme classification: EC 3.4.13.4, Xaa-Arg dipeptidase
Equation: beta-alanyl-L-lysine + H2O = beta-alanine + L-lysine
Left side:
- beta-alanyl-L-lysine [β-alanyl-L-lysinium]: CHEBI:143161; formula C9H20N3O3, charge 1; SMILES [NH3+]CCCC[C@H](NC(=O)CC[NH3+])C(=O)[O-]
- H2O [water]: CHEBI:15377; formula H2O, charge 0; SMILES O
Right side:
- beta-alanine [β-alanine zwitterion]: CHEBI:57966; formula C3H7NO2, charge 0; SMILES [NH3+]CCC(=O)[O-]
- L-lysine [L-lysinium(1+)]: CHEBI:32551; formula C6H15N2O2, charge 1; SMILES [NH3+]CCCC[C@H]([NH3+])C(=O)[O-]
Reaction SMILES (left to right): [NH3+]CCCC[C@H](NC(=O)CC[NH3+])C(=O)[O-].[H]O[H]>>[NH3+]CCC(=O)[O-].[NH3+]CCCC[C@H]([NH3+])C(=O)[O-]
Status: approved, chemically balanced.
Cross-references: KEGG R00911

Enzymes curated in Swiss-Prot (2 proteins, 2 organisms):
- Homo sapiens (Human): PM20D2, Xaa-Arg dipeptidase (Q8IYS1; physiological direction left-to-right; experimental; PMID:24891507)
- Mus musculus (Mouse): Pm20d2, Xaa-Arg dipeptidase (A3KG59; physiological direction left-to-right; experimental; PMID:24891507)

Literature: PMID:24891507, PMID:5436646
